A drug

## Properties
* Formula: C19H22N2S. C2H4O2
* Exact mass: 370.1715
* Mol weight: 370.5083

## Efficacy
* Antipsychotic

## Interactions
* Drug interaction

## Class
* Neuropsychiatric agent
* DG03200  Antipsychotic agent
* DG01905  Phenothiazine antipsychotics

Name of this drug: Mepazine acetate
KEGG drug D02607

## Classification
* Drug groups > Neuropsychiatric agent > DG03200  Antipsychotic agent > DG01905  Phenothiazine antipsychotics

## Comment
* Phenothiazine derivative

## Cross-references
* CAS: 24360-97-2
* PubChem: 17396777
* ChEMBL: CHEMBL1712842
* LigandBox: D02607
* NIKKAJI: J290.400D
